Curated chemical-gene interactions, Comparative Toxicogenomics Database
Organism: organism not stated

The compound binds to protein:
- MSMB (PMID 3940634)

Compound: Estramustine (MeSH D004961)
